# (1R,2S)-1-hydroxypropane-1,2,3-tricarboxylate 1-epimerase
KEGG reaction R02318

Equation:
(1R,2S)-1-Hydroxypropane-1,2,3-tricarboxylate <=> (1S,2S)-1-Hydroxypropane-1,2,3-tricarboxylate

Compounds:
  (1R,2S)-1-Hydroxypropane-1,2,3-tricarboxylate (C00451, C6H8O7)
  (1S,2S)-1-Hydroxypropane-1,2,3-tricarboxylate (C04617, C6H8O7)

Substrate-product pairs:
  (1R,2S)-1-Hydroxypropane-1,2,3-tricarboxylate / (1S,2S)-1-Hydroxypropane-1,2,3-tricarboxylate (RC00695)

Enzymes:
  isocitrate epimerase (EC 5.1.2.6)

Cross-references:
  RHEA: 10823
